Biosynthetic pathways of natural azaphilones
Natural pigments derived from plants and microorganisms: classification, biosynthesis, and applications. Qian Tang, et al. Plant Biotechnol J. 2025 Feb;23(2). PMC11772333, F7

Biosynthetic pathways of natural azaphilones. The rendered light spots show the colours of different substances. The hollow arrow suggests multiple reactions in the step. The citrinin biosynthetic pathway in Monascus, the asperfuranone biosynthetic pathway in Aspergillus nidulans, and the general pathway of azaphilone synthesis are depicted in blue, orange, and green, respectively. The core substrate is highlighted with a black box. SAM, S‐adenosyl methionine; PT, product template; R, reductase; ACC, acetyl‐CoA carboxylase (Chen et al., 2017a)
